Ticarcillin monosodium (USP)
KEGG drug D06138
Also called: Ticarcillin monosodium hydrate

## Properties
  Formula: C15H15N2O6S2. Na. H2O
  Exact mass: 424.0375
  Mol weight: 424.43

## Efficacy
  Antibacterial, Cell wall biosynthesis inhibitor

## Targets
  penicillin binding protein

## Pathways of the targets
  Peptidoglycan biosynthesis (ko00550)

## Interactions
  Drug interaction

## Class
  Antibacterial
  DG01710  beta-Lactam antibiotic
  DG01713  Penicillin skeleton group
  DG01480  Penicillin
  DG01780  Extended spectrum penicillin

## Classification
  Anatomical Therapeutic Chemical (ATC) classification > J ANTIINFECTIVES FOR SYSTEMIC USE > J01 ANTIBACTERIALS FOR SYSTEMIC USE > J01C BETA-LACTAM ANTIBACTERIALS, PENICILLINS > J01CA Penicillins with extended spectrum > J01CA13 Ticarcillin
  Drug groups > Antibacterial > DG01710  beta-Lactam antibiotic > DG01713  Penicillin skeleton group > DG01480  Penicillin > DG00527  Ticarcillin
  Drug groups > Antibacterial > DG01780  Extended spectrum penicillin > DG00527  Ticarcillin
  Antimicrobials > Antibacterials > Cell wall biosynthesis inhibitor, beta-lactam > Extended spectrum penicillin

## Comment
  ATC code: J01CA13
  Chemical structure group: DG00527

## Cross-references
  PubChem: 47207796
  LigandBox: D06138
